Organism: Escherichia coli (strain K12)

Member: Glutamate synthase [NADPH] large chain, gene gltB (b3212), UniProt P09831, EC 1.4.1.13
  2 L-glutamate + NADP(+) = L-glutamine + 2-oxoglutarate + NADPH + H(+) [RHEA:15501] PMID:4565085
  Cofactors: [3Fe-4S] cluster, FAD, FMN
  Function: Catalyzes the conversion of L-glutamine and 2-oxoglutarate into two molecules of L-glutamate.
Member: Glutamate synthase [NADPH] small chain, gene gltD (b3213), UniProt P09832, EC 1.4.1.13
  2 L-glutamate + NADP(+) = L-glutamine + 2-oxoglutarate + NADPH + H(+) [RHEA:15501] PMID:4565085
  Cofactors: [4Fe-4S] cluster
  Function: Catalyzes the conversion of L-glutamine and 2-oxoglutarate into two molecules of L-glutamate.
Member: Cytochrome c-type protein NrfB, gene nrfB (b4071), UniProt P0ABL1
  Location: Periplasm
  Function: Plays a role in nitrite reduction.

Pathway: nitrogen metabolism (energy metabolism) in Escherichia coli (strain K12).
